EC 1.1.3.18: secondary-alcohol oxidase

Reaction catalysed:
- a secondary alcohol + O2 = a ketone + H2O2
Comments:
- Acts on secondary alcohols with five or more carbons, and polyvinyl alcohols with molecular mass over 300 Da.
Class: Oxidoreductases (EC 1.-.-.-) > Acting on the CH-OH group of donors (EC 1.1.-.-) > With oxygen as acceptor (EC 1.1.3.-)
Rhea reactions: a secondary alcohol + O2 = a ketone + H2O2 (RHEA:23180)
